Reaction catalysed:
- trans,octa-cis-decaprenylphospho-beta-D-ribofuranose 5-phosphate + H2O = trans,octa-cis-decaprenylphospho-beta-D-ribofuranose + phosphate
Rhea reactions: trans,octa-cis-decaprenylphospho-beta-D-ribofuranose 5-phosphate + H2O = trans,octa-cis-decaprenylphospho-beta-D-ribofuranose + phosphate (RHEA:80895)
Pathways recorded on its proteins:
- Cell wall biogenesis; cell wall polysaccharide biosynthesis (3)

Swiss-Prot proteins (3 in 3 organisms):
- Mycobacterium tuberculosis (strain ATCC 25618 / H37Rv): Rv3807c (P9WI53)
- Mycobacterium tuberculosis (strain CDC 1551 / Oshkosh): MT3914 (P9WI52)
- Mycolicibacterium smegmatis (strain ATCC 700084 / mc(2)155) (Mycobacterium smegmatis): MSMEG_6402 (A0R627)

This is EC 3.1.3.111, decaprenylphosphoryl-5-phosphoribose phosphatase.
Class: Hydrolases (EC 3.-.-.-) > Acting on ester bonds (EC 3.1.-.-) > Phosphoric monoester hydrolases (EC 3.1.3.-)
Comments:
- The enzyme, studied from mycobacteria, in involved in the biosynthesis of trans,octacis-decaprenylphospho-beta-D-arabinofuranose, which serves in those organisms as the arabinofuranose donor for the biosynthesis of the cell wall polymers arabinogalactan and lipoarabinomannan.
